Proline Metabolism and Its Implications for Plant-Environment Interaction.
Proline Metabolism and Its Implications for Plant-Environment Interaction. Paul E. Verslues, et al. Arabidopsis Book. 2010;8:e0140. PMC3244962, Figure 4

Connections of praline metabolism to other pathways.Connections of proline synthesis to nitrogen assimilation by GS and GOGAT; the N-acetyl-glutamate pathway (chloroplast); the oxidative pentose phosphate pathway (chloroplast); GABA metabolism (cytoplasm and mitochondria); and, ornithine-arginine metabolism (mitochondria). Note that in this illustration, proline synthesis is depicted solely in the chloroplast; however, cytoplasmic proline synthesis is also possible. Dashed lines indicate reactions that have not been experimentally observed in Arabidopsis. Transport steps are drawn merely as the most direct route as transporters for these steps remain mostly unidentified. Note that many of these reactions are catalyzed by multiple isozymes with different compartmentation; not all of the possible isozymes/localizations are shown. Arabidopsis gene identification numbers and gene name abbreviations are given in .
